EC 3.2.1.135: neopullulanase (BRENDA) (part 1 of 2)
Reaction: hydrolysis of pullulan to panose (6-alpha-D-glucosylmaltose)
Class: Hydrolases > Glycosylases > Glycosidases, i.e. enzymes that hydrolyse O- and S-glycosyl compounds
Synonyms: amylopullalanase, amylopullulanase, ApuA, ApuADELTA, cyclomaltodextrinase, Env Npu193A, More, neopullulanase-alpha-amylase, neopullulanase-like enzyme, Pul, pullulan 4-D-glucanohydrolase (6-alpha-D-glucosylmaltose), pullulan hydrolase type I, pullulanase, pullulanase II, pullulanase, neo-, TetApuM955, TetApuR855, type II pullulanase, type III pullulan hydrolase
MetaCyc pathways: glycogen biosynthesis I (from ADP-D-Glucose); glycogen degradation I; starch degradation IV; trehalose biosynthesis V
BRENDA pathways: glycogen biosynthesis
KEGG pathways: Biosynthesis of secondary metabolites; Starch and sucrose metabolism

Smith, K.A.; Salyers, A.A. Characterization of a neopullulanase and an alpha-glucosidase from Bacteroides thetaiotaomicron 95-1 (1991), J. Bacteriol., 173, 2962-2968.
Organisms: Bacteroides thetaiotaomicron, Bacteroides thetaiotaomicron 95-1
Protein: 95-1 [Bacteroides thetaiotaomicron, Bacteroides thetaiotaomicron 95-1]
Natural substrates and products: pullulan + H2O -> panose + ? [Bacteroides thetaiotaomicron]
Substrates and products: maltoheptaose + H2O -> D-glucose + maltose + ? [Bacteroides thetaiotaomicron]; maltohexaose + H2O -> D-glucose + maltose + ? [Bacteroides thetaiotaomicron]; maltopentaose + H2O -> D-glucose + maltose + ? [Bacteroides thetaiotaomicron]; maltotetraose + H2O -> 2 D-glucose + maltose [Bacteroides thetaiotaomicron]; maltotriose + H2O -> maltose + D-glucose [Bacteroides thetaiotaomicron]; enzyme is able to cleave beta-cyclodextrin [Bacteroides thetaiotaomicron]; enzyme also cleaves alpha-1,4-bonds in amylose and in oligosaccharides of maltotriose through maltoheptaose in chain length [Bacteroides thetaiotaomicron]
Specific activity: comparison of wild-type and mutant enzymes [Bacteroides thetaiotaomicron]
Variants: diverse mutants are constructed and specific activities, sugar compositions of pullulan hydrolysate and hydrolysis activities toward alpha-(1-4) and alpha-(1-6)-glucosidic linkages analyzed [Bacteroides thetaiotaomicron]
Subunits: monomer (1 * 70000, SDS-PAGE) [Bacteroides thetaiotaomicron]
Molecular weight: 70000 Da (gel filtration) [Bacteroides thetaiotaomicron]
Storage: -20°C, 20% glycerol, stable [Bacteroides thetaiotaomicron]
Application: synthesis (panose migth be used as an anticariogenic sweetener in foods, development of a system for continuous production of extremely high panose syrup from pullulan by employing the enzyme) [Bacteroides thetaiotaomicron]

Ball, D.H.; Wiley, B.J.; Reese, E.T. Effect of substitution at C-6 on the susceptibility of pullulan to pullulanases. Enzymatic degradation of modified pullulans (1992), Can. J. Microbiol., 38, 324-327.
Organisms: Bacillus subtilis, Bacillus subtilis NA-1
Protein: NA-1 [Bacillus subtilis, Bacillus subtilis NA-1]
Natural substrates and products: pullulan + H2O -> panose + ? [Bacillus subtilis, Bacillus subtilis NA-1]
Inhibitors (-): 6-Azido-6-deoxypullulan [Bacillus subtilis]; 6-Chloro-6-deoxypullulan [Bacillus subtilis]

Lee, H.S.; Kim, M.S.; Cho, H.S.; Kim, J.I.; Kim, T.J.; Choi, J.H.; Park, C.; Oh, B.H.; Park, K.H. Cyclomaltodextrinase, neopullulanase, and maltogenic amylase are nearly indistinguishable from each other (2002), J. Biol. Chem., 277, 21891-21897.
Organisms: Geobacillus stearothermophilus

Imanaka, T.; Kuriki, T. Pattern of action of Bacillus stearothermophilus neopullulanase on pullulan (1989), J. Bacteriol., 171, 369-374.
Organisms: Geobacillus stearothermophilus
Natural substrates and products: pullulan + H2O -> panose + ?
Substrates and products: enzyme hydrolyzes not only alpha-1,4-glucosidic linkages but also specific alpha-1,6-glucosidic linkages of several branched oligosaccharides; pullulan + H2O -> panose + ? (product: in the first step, the enzyme hydrolyzes only alpha-1,4-glucosidic linkages on the nonreducing side of alpha-1,6-linkages of pullulan and produces panose and several intermediate products composed of some panose units. In the second step, taking 62-O-alpha-(63-O-alpha-glucosyl-maltotriosyl)-maltose as an example of one of the intermediate products, the enzyme hydrolyzes either alpha-1,4-, or alpha-1,6-linkages and produces panose or 63-O-alpha-glucosyl-maltotriose plus maltose, respectively. In the third step, the alpha-1,4-linkage of the 63-O-alpha-glucosyl-maltotriose is hydrolyzed by the enzyme, and D-glucose and another panose are produced); pullulan + H2O -> panose + ? (product: + maltose + D-glucose, in a molar ratio of 3:1:1, small amount)

Kuriki, T.; Okada, S.; Imanaka, T. New type of pullulanase from Bacillus stearothermophilus and molecular cloning and expression of the gene in Bacillus subtilis (1988), J. Bacteriol., 170, 1554-1559.
Organisms: Geobacillus stearothermophilus
Natural substrates and products: pullulan + H2O -> panose + ?
Substrates and products: enzyme hydrolyzes starch; pullulan + H2O -> panose + ? (product: + maltose + D-glucose, in a molar ratio of 3:1:1, small amount)
Molecular weight: 62000 Da (SDS-PAGE)
pH optimum: 6
pH range: 5-7 (pH 5: about 25% of activity maximum, pH 7: about 40% of activity maximum)
Temperature optimum: 60 °C
Temperature range: 40-80 °C (40°C: about 50% of activity maximum, 80°C: about 25% of activity maximum)
Thermal stability: EDTA stabilizes against thermal inactivation; 60 °C (60 min, about 10% loss of activity); 70 °C (60 min, about 80% loss of activity)
Cloning: expression in Bacillus subtilis

Kuriki, T.; Takata, H.; Okada, S.; Imanaka, T. Analysis of the active center of Bacillus stearothermophilus neopullulanase (1991), J. Bacteriol., 173, 6147-6152.
Organisms: Geobacillus stearothermophilus
Natural substrates and products: pullulan + H2O -> panose + ?
Substrates and products: analysis of the active centre, one active centre participates in the dual activity toward alpha-1,4-, and alpha-1,6-glucosidic linkages

Takata, H.; Kuriki, T.; Okada, S.; Takesada, Y.; Iizuka, M.; Minamiura, N.; Imanaka, T. Action of neopullulanase. Neopullulanase catalyzes both hydrolysis and transglycosylation at alpha-(1-4)- and alpha-(1-6)-glucosidic linkages (1992), J. Biol. Chem., 267, 18447-18452.
Organisms: Bacillus subtilis, Bacillus subtilis NA-1
Protein: NA-1 [Bacillus subtilis, Bacillus subtilis NA-1]
Natural substrates and products: pullulan + H2O -> panose + ? [Bacillus subtilis, Bacillus subtilis NA-1]
Substrates and products: maltotriose + H2O -> maltose + D-glucose (in presence of D-glucose) [Bacillus subtilis, Bacillus subtilis NA-1]; 4 reactions are catalyzed by the enzyme: 1. hydrolysis of alpha-1,4-glucosidic linkage, 2. hydrolysis of alpha-1,6-glucosidic linkage, 3. transglycosylation to form alpha-1,4-glucosidic linkage, 4. transglycosylation to form alpha-1,6-glucosidic linkage [Bacillus subtilis, Bacillus subtilis NA-1]
Temperature optimum: 40 °C (assay at) [Bacillus subtilis]

Kuriki, T.; Kaneko, H.; Yanase, M.; Takata, H.; Shimada, J.; Handa, S.; Takada, T.; Umeyama, H.; Okada, S. Controlling substrate preference and transglycosylation activity of neopullulanase by manipulating steric constraint and hydrophobicity in active center (1996), J. Biol. Chem., 271, 17321-17329.
Organisms: Geobacillus stearothermophilus, Geobacillus stearothermophilus TRS40
Protein: TRS40 [Geobacillus stearothermophilus, Geobacillus stearothermophilus TRS40]
Natural substrates and products: pullulan + H2O -> panose + ? [Geobacillus stearothermophilus, Geobacillus stearothermophilus TRS40]
Substrates and products: maltotriose + H2O -> maltose + D-glucose [Geobacillus stearothermophilus, Geobacillus stearothermophilus TRS40]; 4 reactions are catalyzed by the enzyme: 1. hydrolysis of alpha-1,4-glucosidic linkage, 2. hydrolysis of alpha-1,6-glucosidic linkage, 3. transglycosylation to form alpha-1,4-glucosidic linkage, 4. transglycosylation to form alpha-1,6-glucosidic linkage [Geobacillus stearothermophilus, Geobacillus stearothermophilus TRS40]; enzyme hydrolyzes starch [Geobacillus stearothermophilus, Geobacillus stearothermophilus TRS40]
Specific activity: 16.6 µmol/min/mg (maltotriose as substrate, wild-type enzyme, comparison with mutant enzymes) [Geobacillus stearothermophilus]; 28.6 µmol/min/mg (pullulan as substrate, wild-type enzyme, comparison with mutant enzymes) [Geobacillus stearothermophilus]
Variants: I358V (mutation decreases the preference for alpha(1-6)-branched oligosaccharides and pullulan as substrates) [Geobacillus stearothermophilus]; I358W (mutation reduces the acceptability of alpha(1-6)-branched oligo- and polysaccharides) [Geobacillus stearothermophilus]; M375L (mutation increases transglycosylation activity in comparison to wild-type enzyme) [Geobacillus stearothermophilus]; S422V (mutation increases transglycosylation activity in comparison to wild-type enzyme) [Geobacillus stearothermophilus]; Y377D (mutation decreases transglycosylation activity in comparison to wild-type enzyme) [Geobacillus stearothermophilus]; Y377F (mutation increases transglycosylation activity in comparison to wild-type enzyme) [Geobacillus stearothermophilus]; Y377S (mutation decreases transglycosylation activity in comparison to wild-type enzyme) [Geobacillus stearothermophilus]

Kamasaka, H.; Sugimoto, K.; Takata, H.; Nishimura, T.; Kuriki, T. Bacillus stearothermophilus neopullulanase selective hydrolysis of amylose to maltose in the presence of amylopectin (2002), Appl. Environ. Microbiol., 68, 1658-1664.
Organisms: Geobacillus stearothermophilus, Geobacillus stearothermophilus TRS40
Protein: TRS40 [Geobacillus stearothermophilus, Geobacillus stearothermophilus TRS40]
Natural substrates and products: pullulan + H2O -> panose + ? [Geobacillus stearothermophilus, Geobacillus stearothermophilus TRS40]
Substrates and products: alpha-cyclomaltodextrin + H2O -> maltose + D-glucose [Geobacillus stearothermophilus]; amylose + H2O -> maltose + D-glucose (product: small amount D-glucose) [Geobacillus stearothermophilus]; beta-cyclomaltodextrin + H2O -> maltose + D-glucose [Geobacillus stearothermophilus]; gamma-cyclomaltodextrin + H2O -> maltose + D-glucose [Geobacillus stearothermophilus]; maltoheptaose + H2O -> D-glucose + maltose + ? [Geobacillus stearothermophilus, Geobacillus stearothermophilus TRS40]; maltohexaose + H2O -> D-glucose + maltose + ? [Geobacillus stearothermophilus, Geobacillus stearothermophilus TRS40]; maltopentaose + H2O -> D-glucose + maltose + ? [Geobacillus stearothermophilus]; maltotetraose + H2O -> 2 D-glucose + maltose [Geobacillus stearothermophilus]; maltotriose + H2O -> maltose + D-glucose [Geobacillus stearothermophilus, Geobacillus stearothermophilus TRS40]; enzyme hydrolyzes starch [Geobacillus stearothermophilus, Geobacillus stearothermophilus TRS40]

Hondoh, H.; Kuriki, T.; Matsuura, Y. Three-dimensional structure and substrate binding of Bacillus stearothermophilus neopullulanase (2003), J. Mol. Biol., 326, 177-188.
Organisms: Geobacillus stearothermophilus, Geobacillus stearothermophilus TRS40
Protein: nplT (P38940) (TRS40) [Geobacillus stearothermophilus, Geobacillus stearothermophilus TRS40]
Natural substrates and products: pullulan + H2O -> panose + ? [Geobacillus stearothermophilus, Geobacillus stearothermophilus TRS40]
Substrates and products: 4 reactions are catalyzed by the enzyme: 1. hydrolysis of alpha-1,4-glucosidic linkage, 2. hydrolysis of alpha-1,6-glucosidic linkage, 3. transglycosylation to form alpha-1,4-glucosidic linkage, 4. transglycosylation to form alpha-1,6-glucosidic linkage [Geobacillus stearothermophilus, Geobacillus stearothermophilus TRS40]; the dual specificity of the enzyme toward alpha-1,4-, and alpha-1,6-glucosidic linkages based on structural analyses of the complexes with the enzyme and substrates is demonstrated [Geobacillus stearothermophilus, Geobacillus stearothermophilus TRS40]
Subunits: dimer (the active enzyme forms a dimer in the crystalline states and in solution) [Geobacillus stearothermophilus]
Crystal structure: crystal structures of enzyme an dits complexes with panose, maltoteraose and isopanose are detemined [Geobacillus stearothermophilus]

Park, K.H.; Kim, T.J.; Cheong, T.K.; Kim, J.W.; Oh, B.H.; Svensson, B. Structure, specificity and function of cyclomaltodextrinase, a multispecific enzyme of the alpha-amylase family (2000), Biochim. Biophys. Acta, 1478, 165-185.
Organisms: Bacillus sp. KSM-1876, Geobacillus stearothermophilus, Klebsiella pneumoniae, Paenibacillus polymyxa, Bacteroides thetaiotaomicron, Bacteroides thetaiotaomicron 95-1
Protein: 95-1 [Bacteroides thetaiotaomicron, Bacteroides thetaiotaomicron 95-1]
Natural substrates and products: pullulan + H2O -> panose + ? [Geobacillus stearothermophilus, Klebsiella pneumoniae, Paenibacillus polymyxa, Bacteroides thetaiotaomicron, Bacillus sp. KSM-1876, Bacteroides thetaiotaomicron 95-1]
Substrates and products: 4 reactions are catalyzed by the enzyme: 1. hydrolysis of alpha-1,4-glucosidic linkage, 2. hydrolysis of alpha-1,6-glucosidic linkage, 3. transglycosylation to form alpha-1,4-glucosidic linkage, 4. transglycosylation to form alpha-1,6-glucosidic linkage [Geobacillus stearothermophilus, Paenibacillus polymyxa, Bacteroides thetaiotaomicron, Bacteroides thetaiotaomicron 95-1]; enzyme hydrolyzes starch [Geobacillus stearothermophilus, Paenibacillus polymyxa, Bacteroides thetaiotaomicron, Bacteroides thetaiotaomicron 95-1]
Molecular weight: 62000 Da [Geobacillus stearothermophilus]; 66000 Da [Klebsiella pneumoniae]; 68000 Da [Bacillus sp. KSM-1876]; 70000 Da [Bacteroides thetaiotaomicron]
pH optimum: 7.5 [Bacillus sp. KSM-1876]
Temperature optimum: 40 °C [Bacillus sp. KSM-1876]

Cheong, K.A.; Kim, T.J.; Yoon, J.W.; Park, C.S.; Lee, T.S.; Kim, Y.B.; Park, K.H.; Kim, J.W. Catalytic activities of intracellular dimeric neopullulanase on cyclodextrin, acarbose and maltose (2002), Biotechnol. Appl. Biochem., 35, 27-34.
Organisms: Geobacillus stearothermophilus, Geobacillus stearothermophilus IMA6503
Protein: npl (Q9AIV2) (IMA6503) [Geobacillus stearothermophilus, Geobacillus stearothermophilus IMA6503]
Natural substrates and products: pullulan + H2O -> panose + ? [Geobacillus stearothermophilus, Geobacillus stearothermophilus IMA6503]
Substrates and products: acarbose + H2O -> pseudotrisaccharide + D-glucose (product: and transglycosylation of D-glucose to isoacarbose) [Geobacillus stearothermophilus, Geobacillus stearothermophilus IMA6503]; beta-cyclomaltodextrin + H2O -> maltose + D-glucose [Geobacillus stearothermophilus, Geobacillus stearothermophilus IMA6503]; the enzyme catalyses condensation between two maltose molecules and subsequent hydrolysis of the resulting 6-O-alpha-maltosylmaltose to D-glucose and panose, when maltose concentration is inceased to 20% [Geobacillus stearothermophilus, Geobacillus stearothermophilus IMA6503]; enzyme hydrolyzes starch [Geobacillus stearothermophilus, Geobacillus stearothermophilus IMA6503]
Subunits: dimer [Geobacillus stearothermophilus]; monomer [Geobacillus stearothermophilus]; enzyme likely to be present in monomer-dimer equilibrium with a molecular ratio of 1:9 in 50 mM sodium acetate buffer, pH 6.0, x * 65000, SDS-PAGE, x * 70156, MALDI-TOF MS analyzis [Geobacillus stearothermophilus]
Molecular weight: 65000 Da (enzyme likely to be present in monomer-dimer equilibrium with a molecular ratio of 1:9 in 50 mM sodium acetate buffer, pH 6.0, x * 65000, SDS-PAGE, x * 70156, MALDI-TOF MS analyzis) [Geobacillus stearothermophilus]; 70156 Da (enzyme likely to be present in monomer-dimer equilibrium with a molecular ratio of 1:9 in 50 mM sodium acetate buffer, pH 6.0, x * 65000, SDS-PAGE, x * 70156, MALDI-TOF MS analyzis) [Geobacillus stearothermophilus]; 140000 Da (gel filtration) [Geobacillus stearothermophilus]
pH optimum: 6 [Geobacillus stearothermophilus]
Temperature optimum: 55 °C [Geobacillus stearothermophilus]
Cloning: expression in Escherichia coli [Geobacillus stearothermophilus]
Purification: recombinant enzyme [Geobacillus stearothermophilus]

Rajdevi, K.P.; Yogeeswaran, G. Cooperativity and substrate specificity of an alkaline amylase and neopullulanase complex of Micrococcus halobius OR-1 (2001), Appl. Biochem. Biotechnol., 90, 233-249.
Organisms: Nesterenkonia halobia, Nesterenkonia halobia OR-1
Protein: OR-1 [Nesterenkonia halobia, Nesterenkonia halobia OR-1]
Natural substrates and products: pullulan + H2O -> panose + ? [Nesterenkonia halobia, Nesterenkonia halobia OR-1]
Substrates and products: enzyme hydrolyzes starch [Nesterenkonia halobia, Nesterenkonia halobia OR-1]; enzyme hydrolyzes not only alpha-1,4-glucosidic linkages but also specific alpha-1,6-glucosidic linkages of several branched oligosaccharides [Nesterenkonia halobia, Nesterenkonia halobia OR-1]
Inhibitors (-): formaldehyde [Nesterenkonia halobia]; not: 1-(dimethylamino-propyl)-3-ethyl carbodiimide-HCL [Nesterenkonia halobia]
Molecular weight: 53000 Da (SDS-PAGE) [Nesterenkonia halobia]
pH optimum: 8 [Nesterenkonia halobia]
Temperature optimum: 50 °C [Nesterenkonia halobia]
Thermal stability: 50 °C (half-life 36 h) [Nesterenkonia halobia]; 60 °C (half-life 24 h) [Nesterenkonia halobia]

Yebra, M.J.; Arroyo, J.; Sanz, P.; Prieto, J.A. Characterization of novel neopullulanase from Bacillus polymyxa (1997), Appl. Biochem. Biotechnol., 68, 113-120.
Organisms: Paenibacillus polymyxa, Paenibacillus polymyxa CECT 155
Protein: CECT 155 [Paenibacillus polymyxa, Paenibacillus polymyxa CECT 155]
Natural substrates and products: pullulan + H2O -> panose + ? [Paenibacillus polymyxa, Paenibacillus polymyxa CECT 155]
Source tissue: culture condition:pullulan-grown cell (in absence of D-glucose) [Paenibacillus polymyxa]
Molecular weight: 58000 Da (SDS-PAGE) [Paenibacillus polymyxa]
pH optimum: 6 [Paenibacillus polymyxa]
pH range: 5-8 (pH 5 and 8: more than 50% activity) [Paenibacillus polymyxa]
Temperature optimum: 50 °C [Paenibacillus polymyxa]
Temperature range: 30-70 °C (30°C: about 70% of activity maximum, 70°C: about 50% of activity maximum) [Paenibacillus polymyxa]
pH stability: 6 (30 min, 50°C, stable) [Paenibacillus polymyxa]
Thermal stability: 50 °C (30 min, pH 6.0, stable) [Paenibacillus polymyxa]

Lamminmaki, U.; Vihinen, M. Structural consequences of neopullulanase mutations (1996), Biochim. Biophys. Acta, 1295, 195-200.
Organisms: Geobacillus stearothermophilus
Reaction and mechanism: pullulan + H2O = panose (structure-function relationship)
Natural substrates and products: pullulan + H2O -> panose + ?

Erra-Pujada, M.; Debeire, P.; Duchiron, F.; O'Donohue, M.J. The type II pullulanase of Thermococcus hydrothermalis: molecular characterization of the gene and expression of the catalytic domain (1999), J. Bacteriol., 181, 3284-3287.
Organisms: Thermococcus hydrothermalis, Thermococcus hydrothermalis AL662
Protein: apuA (Q9Y8I8) (AL662) [Thermococcus hydrothermalis, Thermococcus hydrothermalis AL662]
Natural substrates and products: pullulan + H2O -> panose + ? [Thermococcus hydrothermalis, Thermococcus hydrothermalis AL662]
Substrates and products: enzyme hydrolyzes not only alpha-1,4-glucosidic linkages but also specific alpha-1,6-glucosidic linkages of several branched oligosaccharides [Thermococcus hydrothermalis, Thermococcus hydrothermalis AL662]
Cloning: expression in Escherichia coli [Thermococcus hydrothermalis]

Yebra, M.J.; Blasco, A.; Sanz, P. Expression and secretion of Bacillus polymyxa neopullulanase in Saccharomyces cerevisiae (1999), FEMS Microbiol. Lett., 170, 41-49.
Organisms: Paenibacillus polymyxa, Paenibacillus polymyxa CECT 155
Protein: Q9ZAP8 (CECT 155) [Paenibacillus polymyxa, Paenibacillus polymyxa CECT 155]
Natural substrates and products: pullulan + H2O -> panose + ? [Paenibacillus polymyxa, Paenibacillus polymyxa CECT 155]
Substrates and products: amylopectin + H2O -> ? [Paenibacillus polymyxa, Paenibacillus polymyxa CECT 155]; amylose + H2O -> maltose + D-glucose [Paenibacillus polymyxa]; glycogen + H2O -> ? [Paenibacillus polymyxa, Paenibacillus polymyxa CECT 155]; maltodextrin 10 + H2O -> ? [Paenibacillus polymyxa]; comparison of substrate specificity of wild-type and recombinant enzymes [Paenibacillus polymyxa, Paenibacillus polymyxa CECT 155]; enzyme hydrolyzes starch [Paenibacillus polymyxa, Paenibacillus polymyxa CECT 155]
pH optimum: 6 (recombinant enzyme) [Paenibacillus polymyxa]
Temperature optimum: 50 °C (recombinant enzyme) [Paenibacillus polymyxa]
Cloning: expression in Saccharomyces cerevisiae [Paenibacillus polymyxa]

Doman-Pytka, M.; Bardowski, J. Pullulan degrading enzymes of bacterial origin (2004), Crit. Rev. Microbiol., 30, 107-121.
Organisms: Alicyclobacillus acidocaldarius, Bacteroides thetaiotaomicron, Bacteroides thetaiotaomicron 95-1, Geobacillus stearothermophilus, Paenibacillus polymyxa, Thermoactinomyces vulgaris, Thermoactinomyces vulgaris R-47
Protein: strain ATCC 27009, gene Cda [Alicyclobacillus acidocaldarius]; gene susA [Bacteroides thetaiotaomicron, Bacteroides thetaiotaomicron 95-1]; strains TRS40, gene nplT [Geobacillus stearothermophilus]; genes TVAI and TVAII [Thermoactinomyces vulgaris, Thermoactinomyces vulgaris R-47]
Reaction and mechanism: hydrolysis of pullulan to panose (6-alpha-D-glucosylmaltose) (residues E357, D424, and D328 are involved in the catalytic reaction at the active site, residues H423, E332, and N331 are involved in substrate recognition) [Geobacillus stearothermophilus]; hydrolysis of pullulan to panose (6-alpha-D-glucosylmaltose) (acidic residues determine the substrate specificity, residues A357, Q359, and Y360, located in region II, are involved in action pattern formation) [Thermoactinomyces vulgaris]
Natural substrates and products: pullulan + H2O -> 6-alpha-D-glucosylmaltose + ? (product: i.e. panose) [Geobacillus stearothermophilus, Alicyclobacillus acidocaldarius, Bacteroides thetaiotaomicron, Paenibacillus polymyxa, Thermoactinomyces vulgaris, Bacteroides thetaiotaomicron 95-1, Thermoactinomyces vulgaris R-47]
Substrates and products: the enzyme also shows alpha-amylase activity hydrolysing alpha-1,6-glucosidic bonds, enzyme substrate specificity is determined by two Asp and one Glu residues [Thermoactinomyces vulgaris, Thermoactinomyces vulgaris R-47]; pullulan + H2O -> 6-alpha-D-glucosylmaltose + ? (hydrolysis of alpha-1,4-glucosidic linkages; product: i.e. panose) [Thermoactinomyces vulgaris, Thermoactinomyces vulgaris R-47]
Localisation: extracellular [Bacteroides thetaiotaomicron, Paenibacillus polymyxa]; extracellular (isozyme TVAI) [Thermoactinomyces vulgaris]; intracellular [Geobacillus stearothermophilus, Alicyclobacillus acidocaldarius]; intracellular (isozyme TVAII) [Thermoactinomyces vulgaris]
Variants: D328H (site-directed mutagenesis, inactive mutant) [Geobacillus stearothermophilus]; D328N (site-directed mutagenesis, inactive mutant) [Geobacillus stearothermophilus]; D424H (site-directed mutagenesis, inactive mutant) [Geobacillus stearothermophilus]; D424N (site-directed mutagenesis, inactive mutant) [Geobacillus stearothermophilus]; E357H (site-directed mutagenesis, inactive mutant) [Geobacillus stearothermophilus]; E357Q (site-directed mutagenesis, inactive mutant) [Geobacillus stearothermophilus]; I358V (site-directed mutagenesis, the mutant shows increased activity hydrolyzing alpha-1,6-glucosidic bonds, producing maltotriose, compared to the wild-type enzyme) [Thermoactinomyces vulgaris]; I358W (site-directed mutagenesis, the mutant shows decreased activity hydrolyzing alpha-1,6-glucosidic bonds, producing maltotriose, compared to the wild-type enzyme) [Thermoactinomyces vulgaris]; mutation of residues A357, Q359, and Y360X also leads to increased activity hydrolyzing alpha-1,6-glucosidic bonds, producing maltotriose [Thermoactinomyces vulgaris]
Subunits: analysis of conserved regions in the enzyme primary sequence, overview [Geobacillus stearothermophilus, Thermoactinomyces vulgaris]; analysis of conserved regions in the enzyme primary structure, overview [Alicyclobacillus acidocaldarius, Bacteroides thetaiotaomicron, Paenibacillus polymyxa]
Molecular weight: 58000 Da [Paenibacillus polymyxa]; 65000 Da (enzyme from strain 95-1) [Bacteroides thetaiotaomicron]; 65000 Da (isozyme TVAI) [Thermoactinomyces vulgaris]; 66000 Da [Alicyclobacillus acidocaldarius]; 69000 Da (about) [Geobacillus stearothermophilus]; 70000 Da (enzyme encoded by gene susA) [Bacteroides thetaiotaomicron]
pH optimum: 5 (isozyme TVAI) [Thermoactinomyces vulgaris]; 5.5 [Alicyclobacillus acidocaldarius]; 6 [Paenibacillus polymyxa]; 6 (isozyme TVAII) [Thermoactinomyces vulgaris]; 7.5 (enzyme from strain 95-1) [Bacteroides thetaiotaomicron]
Temperature optimum: optimal growth temperature is 30-70°C [Paenibacillus polymyxa]; 40 °C [Thermoactinomyces vulgaris]; 50 °C [Paenibacillus polymyxa]; 55 °C [Alicyclobacillus acidocaldarius]; 60-70 °C [Geobacillus stearothermophilus]
Cloning: expression in bacteria [Geobacillus stearothermophilus]
Names used: bifunctional enzyme, cf. EC 3.2.1.1, alpha-amylase [Thermoactinomyces vulgaris]; neopullulanase-alpha-amylase [Thermoactinomyces vulgaris]; pullulan 4-D-glucanohydrolase (6-alpha-D-glucosylmaltose) [Geobacillus stearothermophilus, Alicyclobacillus acidocaldarius, Bacteroides thetaiotaomicron, Paenibacillus polymyxa, Thermoactinomyces vulgaris]; pullulan hydrolase type I [Geobacillus stearothermophilus, Alicyclobacillus acidocaldarius, Bacteroides thetaiotaomicron, Paenibacillus polymyxa, Thermoactinomyces vulgaris]

Ryan, S.M.; Fitzgerald, G.F.; van Sinderen, D. Screening for and identification of starch-, amylopectin-, and pullulan-degrading activities in bifidobacterial strains (2006), Appl. Environ. Microbiol., 72, 5289-5296.
Organisms: Bifidobacterium breve, Bifidobacterium dentium, Bifidobacterium dentium NCFB2243, Bifidobacterium longum subsp. infantis, Bifidobacterium pseudolongum, Bifidobacterium thermophilum, Bifidobacterium thermophilum JCM 7027
Protein: strains JCM7019, CCUG43878, CCUG34405, UCC2003, NCFB 2258 [Bifidobacterium breve]; strains CCUG45868, CCUG36569, NCDO2205 [Bifidobacterium longum subsp. infantis]; strains NCIMB2244, DSM20095 and DSM20092 [Bifidobacterium pseudolongum]; strain JCM7027 [Bifidobacterium thermophilum, Bifidobacterium thermophilum JCM 7027]
Substrates and products: pullulan + H2O -> maltotriose + ? [Bifidobacterium breve, Bifidobacterium dentium, Bifidobacterium pseudolongum, Bifidobacterium thermophilum, Bifidobacterium dentium NCFB2243, Bifidobacterium thermophilum JCM 7027]; pullulan + H2O -> panose + ? [Bifidobacterium breve, Bifidobacterium dentium, Bifidobacterium pseudolongum, Bifidobacterium thermophilum, Bifidobacterium dentium NCFB2243, Bifidobacterium thermophilum JCM 7027]; pullulan + H2O -> D-glucose + ? [Bifidobacterium longum subsp. infantis]; pullulan + H2O -> isomaltose + ? [Bifidobacterium longum subsp. infantis]; pullulan + H2O -> maltohexaose + ? (strains CCUG43878 and CCUG34405) [Bifidobacterium breve]
Names used: amylopullulanase [Bifidobacterium breve]; pullulanase [Bifidobacterium breve, Bifidobacterium dentium, Bifidobacterium pseudolongum, Bifidobacterium longum subsp. infantis, Bifidobacterium thermophilum]; type II pullulanase [Bifidobacterium breve]; type III pullulan hydrolase [Bifidobacterium dentium, Bifidobacterium pseudolongum, Bifidobacterium longum subsp. infantis, Bifidobacterium thermophilum]

Buddelmeijer, N.; Francetic, O.; Pugsley, A.P. Green fluorescent chimeras indicate nonpolar localization of pullulanase secreton components PulL and PulM (2006), J. Bacteriol., 188, 2928-2935.
Organisms: Klebsiella oxytoca
Localisation: pullulanase secreton (type II secretion system) components PulM and PulL do not localize specifically to the cell poles, Pul secreton is distributed over the cell surface. GFP-PulM is evenly distributed over the cell envelope, whereas GFP-PulL is barely detectable in the envelope. When produced together with all other secreton components, GFP-PulL is circumferentially distributed, with numerous brighter patches. Envelope-association of GFP-PulL is almost completely abolished when native PulL is also produced. GFP-PulM and GFP-PulL both appear in spherical polar foci when overexpressed
Cloning: all pul genes expressed in Escherichia coli K-12 strains, all pull genes except pulL expressed from plasmid pCHAP1217, pulL expressed from plasmid pCHAP710. Overexpression of gfp-pulL or gfp-pulM in Escherichia coli
Names used: Pul; pullulanase

Labes, A.; Karlsson, E.N.; Fridjonsson, O.H.; Turner, P.; Hreggvidson, G.O.; Kristjansson, J.K.; Holst, O.; Schoenheit, P. Novel members of glycoside hydrolase family 13 derived from environmental DNA (2008), Appl. Environ. Microbiol., 74, 1914-1921.
Organisms: Bifidobacterium breve, Bifidobacterium breve UCC2003
Natural substrates and products: pullulan + H2O -> panose + ? (N-terminal alpha-amylase-containing domain and C-terminal pullulanase-containing domain) [Bifidobacterium breve, Bifidobacterium breve UCC2003]
Variants: knockout variant through insertion in gene apuB that is encoding for amylopullulanase: no growth on starch, amylopectin, glycogen, or pullulan [Bifidobacterium breve]
Molecular weight: 175000 Da (matured enzyme linked to peptidoglycan at carboxy terminus, premature 182360 Da product of 5127 bp apuB gene with 1708 amino acids, signal sequence of 34 amino acids with cleavage site located between Ala34 and Asp35, 4 highly conserved regions, calculated from sequence) [Bifidobacterium breve]
Cloning: Bifidobacterium breve cultured in reinforced clostridial medium, anaeorbic, 37°C. Escherichia coli cultured in Luria Bertani broth, agitated, 37°C. Lactococcus lactis cultured in M17 broth containing 0.5% glucose, 30°C for amplification of vectro pNZ8048 containing only alpha-amylase or pullulanase encoding domains, respectively. Selection of recombinant Escherichia coli with pORI19-apuB on agar containing erythromycin and 5-bromo-4-chloro-3-indolyl-beta-D-galactopyranoside and isopropyl-beta-D-galactopyranoside [Bifidobacterium breve]
Purification: Lactococcus lactis cytoplasmic fraction containing the alpha-amylase and pullulanase domain proteins, respectively, is purified by using Ni-nitrilotriacetic acid matrices, elution fractions analyzed by sodium dodecyl sulfate-polyacrylamide gel electrophoresis [Bifidobacterium breve]
Names used: amylopullulanase (type II bifunctional amylopullulanase: N-terminal alpha-amylase-containing domain to cleave alpha-1,4-glucosidic linkages such in starch, amylopectin, and glycogen to produce maltooligosaccharides, and a separate C-terminal pullulanase-containing domain to cleave alpha-1,6-glucosidic linkages in pullulan to produce maltotriose and polymers of maltotriose) [Bifidobacterium breve]

Tang, K.; Kobayashi, R.S.; Champreda, V.; Eurwilaichitr, L.; Tanapongpipat, S. Isolation and characterization of a novel thermostable neopullulanase-like enzyme from a hot spring in Thailand (2008), Biosci. Biotechnol. Biochem., 72, 1448-1456.
Organisms: uncultured microorganism
Protein: A7LI67 (gene Env Npu193A of environmental soil DNA sample from a hot spring in Thailand and expressed in yeast Pichia pastoris KM71 with plasmid pPICZalphaA)
Substrates and products: gamma-cyclodextrin + H2O -> maltose + ? (not alpha or beta-cyclodextrins; product: no glucose); linear maltooligosaccharides + H2O -> maltose + ? (product: no glucose); pullulan + H2O -> maltotriose + ? (product: no panose); starch + H2O -> maltose + ? (not alpha or beta-cyclodextrins; product: no glucose)
Metals and ions: Ca2+ (essential for enzyme activity, also tested were Mg2+, Sr2+, Zn2+, Cu2+, Fe2+, Ni2+, Mn2+)
KM: 1.22 mM for pullulan (optimal pH 7.0, optimal temperature 75°C)
Specific activity: very poor activity with substrate gamma-cyclodextrin, 50 mM MOPS buffer, pH 7.0, 2 mM CaCl2, 75°C, 45 min; 0.15 µmol/min/mg (Vmax, substrate starch, 50 mM MOPS buffer, pH 7.0, 2 mM CaCl2, 75°C, 45 min); 23.24 µmol/min/mg (Vmax, substrate pullulan, 50 mM MOPS buffer, pH 7.0, 2 mM CaCl2, 75°C, 45 min)
Molecular weight: 66000 Da (SDS-PAGE, 605 amino acid product of 1815 bp gene sequence with N-terminal signal sequence of 27 amino acids (M1-Q27))
pH optimum: 7 (substrate pullulan)
pH range: 4-11 (substrate pullulan: at least 50% activity retained between pH 5 and 9, about 20% activity at pH 4 and beyond pH 10. buffers of 100 mM pH 4: sodium citrate, pH 5-6: acetic acid, pH 6.5-7: MOPS, pH 7-9: Tris-HCl, pH 9-11: glycine)
Temperature optimum: 75 °C (substrate pullulan: 50 mM MOPS, pH 7, 2 mM CaCl2)
Temperature range: 30-90 °C (substrate pullulan: more than 80% activity from 65-80°C, 70-80% activity from 55-60°C, about 40% activity between 40 and 50°C, about 20-30% activity at 30°C and beyond 80°C)
pH stability: 3-9 (substrate pullulan, 25°C, 4 h pre-incubation at pH 3: 50 mM sodium citrate, pH 5: 50 mM sodium acetate, pH 7: 50 mM Tris-HCl, pH 9: 50 mM glycin, more than 50% activity retained at pH 3, more than 80% at pH 5, about 100% at pH 7 and 9)
Thermal stability: 45-75 °C (substrate pullulan, pre-incubation at 45, 50, 60, 65, 70, 75°C for 30, 60, and 120 min. about 80% activity after 120 min between 45 and 60°C, more than 60% activity after 120 min at 65°C, about 50% after 120 min at 70°C, around 20% activity after 120 min at 75°C)
Cloning: Escherichia coli DH5alphaF' grown in Luria-Bertani broth, 37°C with plasmid pTZ57R/T, expression in yeast Pichia pastoris with recombinant plasmid pPICZ-BK193 in Yeast Extract Peptone Dextrose
Purification: gene purification by agarose gel electrophoresis, enzyme purification by size exclusion chromatography, elution via Superdex 200 10/300 GL column with 50 mM MOPS, pH7, 50 mM NaCl
Names used: cyclomaltodextrinase; Env Npu193A; neopullulanase-like enzyme